Text mining of the figure suggests these Homo sapiens genes: MRGPRE, MRGPRF, SOX3, MEIS2, MPP1, CITED2, MORF4L1P1, HMGN2P12, BRCA2, FANCD2, PSEN1

Caption: (A) Proposed biosynthetic pathway of murayaquinone 1 and its lactone derivatives 2 and 3.(B) Proposed enzymatic mechanism of the oxidative rearrangement catalyzed by MrqO6.(C) Proposed enzymatic mechanism of the conversion of 9 to 1 catalyzed by MrqO3.
Paper: Formation of an Angular Aromatic Polyketide from a Linear Anthrene Precursor via Oxidative Rearrangement. Guixi Gao, et al. Cell Chem Biol. ;24(7):881-891.e4. PMC5584589, F6
Pathway figure: Formation of an Angular Aromatic Polyketide from a Linear Anthrene Precursor via Oxidative Rearrangement
